A KEGG ortholog group

Reactions catalysed:
  HCO3- + H+ <=> CO2 + H2O (R10092)

Pathways:
  Nitrogen metabolism (map00910)
  Metabolic pathways (map01100)

Functional classification:
  Enzymes > 4. Lyases > 4.2  Carbon-oxygen lyases > 4.2.1  Hydro-lyases > 4.2.1.1  this ortholog

The ortholog described above: carbonic anhydrase
KEGG ortholog K01743
Symbol: cam
EC: 4.2.1.1

Cross-references:
  COG: COG0663
  GO: 0004089

References:
  Iverson TM et al. A closer look at the active site of gamma-class carbonic anhydrases: high-resolution crystallographic studies of the carbonic anhydrase from Methanosarcina thermophila. Biochemistry 39:9222-31 (2000) doi:10.1021/bi000204s
